Schematic summary of ASK1-mediated apoptotic pathway in ABeta-induced CEC death
Apoptosis Signal-Regulating Kinase 1 in Amyloid β Peptide-Induced Cerebral Endothelial Cell Apoptosis. Ming-Jen Hsu, et al. J Neurosci. 2007 May 23;27(21):5719-5729. PMC6672775, F9

Schematic summary of ASK1-mediated apoptotic pathway in Aβ-induced CEC death. Aβ activates the PP2A–ASK1–MKK3/6–p38MAPK signaling cascade, leading to p53 activation and Bax expression in Aβ-induced CEC death. Approaches applied in the present studies are shown to support the causal role of each step in the cascade.
